# Olanzapine
KEGG compound C07322

Properties:
* Formula: C17H20N4S
* Exact mass: 312.1409
* Mol weight: 312.43

Comment:
* Same as: D00454

Cross-references:
* CAS: 132539-06-1
* PubChem: 9530
* NIKKAJI: J489.991A
